Pathway: isopentenyl diphosphate biosynthesis via DXP pathway
Organism: Anaplasma phagocytophilum (strain HZ)

Class: Isoprenoid biosynthesis

Sub-pathway: isopentenyl diphosphate from 1-deoxy-D-xylulose 5-phosphate
Step 1 of 6: 1-deoxy-D-xylulose 5-phosphate reductoisomerase, gene dxr (APH_0440), UniProt Q2GKQ8, EC 1.1.1.267
  1-deoxy-D-xylulose 5-phosphate + NADPH + H(+) => 2-C-methyl-D-erythritol 4-phosphate + NADP(+) [RHEA:13717]
  Cofactors: Mg(2+), Mn(2+)
  Evidence for the pathway: by sequence model
Step 3 of 6: 4-diphosphocytidyl-2-C-methyl-D-erythritol kinase, gene ispE (APH_0574), UniProt Q2GKD6, EC 2.7.1.148
  4-CDP-2-C-methyl-D-erythritol + ATP = 4-CDP-2-C-methyl-D-erythritol 2-phosphate + ADP + H(+) [RHEA:18437]
  Evidence for the pathway: by sequence model
Step 4 of 6: 2-C-methyl-D-erythritol 2,4-cyclodiphosphate synthase, gene ispF (APH_1276), UniProt Q2GIK8, EC 4.6.1.12
  4-CDP-2-C-methyl-D-erythritol 2-phosphate = 2-C-methyl-D-erythritol 2,4-cyclic diphosphate + CMP [RHEA:23864]
  Cofactors: a divalent metal cation
  Evidence for the pathway: by sequence model
